pentalenolactone F (cpd23966) in ModelSEED biochemistry

formula C15H17O5, charge -1, mass 278.0; SMILES CC1(C)C[C@H]2C=C(C(=O)[O-])[C@@H]3COC(=O)[C@]4(CO4)[C@]23C1; InChIKey UUDKOVSZNMZKND-BDAURDKOSA-M

Synonyms: (2R,4a'R,7a'S,9a'R)-6',6'-dimethyl-3'-oxo-1',5',6',7',7a',9a'-hexahydrospiro[oxirane-2,4'-pentaleno[1,6a-c]pyran]-9'-carboxylate; pentalenolactone F anion

MetaCyc CPD-13622; ChEBI 70789

Formed in:
- H2O [inside] + ATP [inside] + pentalenolactone F [inside] => ADP [inside] + Phosphate [inside] + H+ [inside] + pentalenolactone F [outside] (rxn18749, EC 3.6.3.44)
- O2 + 2-Oxoglutarate + pentalenolactone E => CO2 + Succinate + pentalenolactone F (rxn23083, EC 1.14.11.-)
- 2 O2 + 2 2-Oxoglutarate + pentalenolactone D => H2O + 2 CO2 + 2 Succinate + pentalenolactone F (rxn48098, EC 1.14.11.36)
Consumed in:
- NADPH + O2 + H+ + pentalenolactone F => 2 H2O + NADP + PA 132 (rxn23081, EC 1.14.13.-)
- O2 + 2 H+ + pentalenolactone F + 2 Reduced-ferredoxins <=> 2 H2O + PA 132 + 2 Oxidized-ferredoxins (rxn47874, EC 1.14.19.8)
- O2 + 2 H+ + pentalenolactone F + 2 reduced [2Fe-2S]-[ferredoxin] <=> 2 H2O + PA 132 + 2 oxidized [2Fe-2S]-[ferredoxin] (rxn50285)